D-histidine 2-aminobutanoyltransferase
EC 2.5.1.152
Class: Transferases > Transferring alkyl or aryl groups, other than methyl groups > Transferring alkyl or aryl groups, other than methyl groups (only sub-subclass identified to date)
Systematic name: S-adenosyl-L-methionine:D-histidine N-[(3S)-3-amino-3-carboxypropyl]-transferase
Also called: cntL (gene name)

[Reaction]
- S-adenosyl-L-methionine + D-histidine = N-[(3S)-3-amino-3-carboxypropyl]-D-histidine + S-methyl-5'-thioadenosine

[Reactions in KEGG]
- S-Adenosyl-L-methionine + D-Histidine <=> (2S)-2-Amino-4-{[(1R)-1-carboxy-2-(1H-imidazol-4-yl)ethyl]amino}butanoate + 5'-Methylthioadenosine (R12341)

[Substrates]
- S-adenosyl-L-methionine; D-histidine

[Products]
- N-[(3S)-3-amino-3-carboxypropyl]-D-histidine; S-methyl-5'-thioadenosine

[Pathways]
- D-Amino acid metabolism (map00470)
- Metabolic pathways (map01100)

[Comment]
- The enzyme, characterized from the bacterium Staphylococcus aureus, participates in the biosynthesis of the metallophore staphylopine, which is involved in the acquisition of nickel, copper, and cobalt.

[Orthologs]
- histidine 2-aminobutanoyltransferase (cntL, K23120)

[History]
- EC 2.5.1.152 created 2019

[References]
- Ghssein G et al. Biosynthesis of a broad-spectrum nicotianamine-like metallophore in Staphylococcus aureus. Science 352:1105-9 (2016) PMID:27230378
